HOMER3: innate immunity interactions
Curated in InnateDB. Organism: Homo sapiens.

- APP physically associates with HOMER3 (physical association). protein array, PMID 21832049